# Cycloastragenol-3-O-beta-D-xyloside
KEGG compound C23248

Properties
* Formula: C35H58O9
* Exact mass: 622.4081
* Mol weight: 622.83

Pathways
* Biosynthesis of various plant secondary metabolites (map00999)

Cross-references
* PubChem: 533483036
